SEPTIN1: pathway-derived functional interactions
Reactome functional interaction network. Organism: Homo sapiens.

SEPTIN1 is functionally linked, without direction, to [same complex, shared input] AURKB.